A biochemical reaction

## Equation
Siroheme <=> 12,18-Didecarboxysiroheme + 2 CO2

## Compounds
- CO2 (C00011, CO2)
- Siroheme (C00748, C42H44FeN4O16)
- 12,18-Didecarboxysiroheme (C21835, C40H44FeN4O12)

## Pathways
- Porphyrin metabolism (map00860)
- Metabolic pathways (map01100)
- Biosynthesis of secondary metabolites (map01110)
- Biosynthesis of cofactors (map01240)

## Modules
- Heme biosynthesis, archaea, siroheme => heme (M00847)

The reaction described above: siroheme carboxy-lyase
KEGG reaction R12000

## Enzymes
- siroheme decarboxylase (EC 4.1.1.111)

## Orthologs
- siroheme decarboxylase (ahbAB, K22225)

## Cross-references
- RHEA: 19096

## References
- Kuhner M et al. The alternative route to heme in the methanogenic archaeon Methanosarcina barkeri. Archaea 2014:327637 (2014) PMID:24669201
